Enzyme: arogenate dehydrogenase (NADP+)
EC 1.3.1.78
Class: Oxidoreductases > Acting on the CH-CH group of donors > With NAD+ or NADP+ as acceptor
Systematic name: L-arogenate:NADP+ oxidoreductase (decarboxylating)
Also called: arogenic dehydrogenase (ambiguous); pretyrosine dehydrogenase (ambiguous); TyrAAT1; TyrAAT2; TyrAa

[Reaction]
  L-arogenate + NADP+ = L-tyrosine + NADPH + CO2

[Reactions in KEGG]
  L-Arogenate + NADP+ <=> L-Tyrosine + CO2 + NADPH + H+ (R00733)

[Substrates]
  L-arogenate; NADP+

[Products]
  L-tyrosine; NADPH; CO2

[Pathways]
  Phenylalanine, tyrosine and tryptophan biosynthesis (map00400)
  Metabolic pathways (map01100)
  Biosynthesis of secondary metabolites (map01110)

[Comment]
  Arogenate dehydrogenases may utilize NAD+ (EC 1.3.1.43), NADP+ (EC 1.3.1.78), or both (EC 1.3.1.79). NADP+-dependent enzymes usually predominate in higher plants.The enzyme from the cyanobacterium Synechocystis sp. PCC 6803 and the TyrAAT1 isoform of the plant Arabidopsis thaliana cannot use prephenate as a substrate, while the Arabidopsis isoform TyrAAT2 can use it very poorly [2,3].

[Orthologs]
  arogenate dehydrogenase (NADP+) (tyrAa, K15226)
  arogenate dehydrogenase (NADP+), plant (TYRAAT, K15227): Arabidopsis AT1G15710, AT5G34930

[History]
  EC 1.3.1.78 created 2005

[References]
  Gaines CG et al. L-tyrosine regulation and biosynthesis via arogenate dehydrogenase in suspension-cultured cells of Nicotiana silvestris Speg. et Comes. Planta 156:233-40 (1982) PMID:24272471
  Rippert P and Matringe M. Purification and kinetic analysis of the two recombinant arogenate dehydrogenase isoforms of Arabidopsis thaliana. Eur J Biochem 269:4753-61 (2002) PMID:12354106
  Bonner CA et al. A core catalytic domain of the TyrA protein family: arogenate dehydrogenase from Synechocystis. Biochem J 382:279-91 (2004) PMID:15171683
